Relations of Homo sapiens ALDH16A1 in Comparative Toxicogenomics Database, through Pathway Commons
Gene-to-gene relations here were derived automatically, often by joining two papers through a shared chemical. They need not mean that one gene acts on the other.

ALDH16A1 changes the state of CASP1 [PMID 18403674, 18604214, 21983786]; CCL2 [PMID 19158351, 21983786]; IL1B [PMID 18403674, 18604214, 21051542, 21983786, 36850003]; IL1RN [PMID 21983786, 36850003]; IL6 [PMID 21983786, 36850003]; PARP1 [PMID 21983786, 31152818]; PYCARD [PMID 21983786, 29960001]; TGFB1 [PMID 21983786, 27542954].
ALDH16A1 controls production of 7,9-dihydro-1H-purine-2,6,8(3H)-trione [PMID 21983786].
ALDH16A1 has its expression controlled by FGF2 [PMID 37664457]; INS [PMID 28628672].
ALDH16A1 has its state changed by OGA.
ALDH16A1 is affected by 17beta-estradiol [PMID 31614463]; 2,3,7,8-tetrachlorodibenzodioxine [PMID 20702594, 21570461, 22574217, 26377647]; 3-isobutyl-1-methyl-7H-xanthine [PMID 28628672]; 4,4'-sulfonyldiphenol [PMID 28628672]; N(alpha)-methyl-L-tryptophan [PMID 31054353]; acrolein [PMID 32699268, 32845096]; alpha-pinene [PMID 32699268]; aristolochic acid A [PMID 33212167]; atrazine [PMID 22378314]; benzo[a]pyrene [PMID 20106945, 20127859]; bisphenol A [PMID 30816183, 31601247, 32145629, 32528016, 33670352, 34186270 and 1 more]; bisphenol F [PMID 31601247]; cisplatin [PMID 27392435]; coumestrol [PMID 19167446]; dexamethasone [PMID 28628672]; enzyme inhibitor [PMID 23301498]; fulvestrant [PMID 31601247]; indometacin [PMID 28628672]; ivermectin [PMID 32959892]; lead(0) [PMID 28903495]; ozone [PMID 32699268, 32845096]; temozolomide [PMID 31758290]; valproic acid [PMID 25979313, 29154799]; volatile organic compound [PMID 32699268].